Type: small molecule
Organism: Homo sapiens

Curated causal relations that act on it:
- AKR1B1 (Aldo-keto reductase family 1 member B1) up-regulates the quantity of [this small molecule] by chemical modification.
  Evidence (PMID 7851421; Homo sapiens): Based on studies in mouse, ADKR1B1 catalyzes the conversion of alpha-D-galactose (a-Gal) to galactitol
- FASN (Fatty acid synthase) up-regulates the quantity of [this small molecule] by chemical modification.
  Evidence (PMID 15507492; Homo sapiens): Human fatty acid synthase (FAS) is a complex homodimeric (552-kDa) enzyme that regulates the de novo biosynthesis of long-chain fatty acids. This cytosolic enzyme catalyzes the formation of 16 carbon (C16) palmitate, from acetyl-coenzyme A (acetyl-CoA) and malonyl-coenzyme A (malonyl-CoA) in the presence of NADPH.
- GMPR (GMP reductase 1) up-regulates the quantity of [this small molecule] by chemical modification.
  Evidence (PMID 33369428; Homo sapiens): The human GMPR enzyme maintains the intracellular balance between the adenine and guanine nucleotide pools. The chemical reaction of this enzyme proceeds by deamination and hydride transfer steps. In deamination, the thiol group of Cys186 reacts on C2 of 5GP to form an intermediate E-XMP. In the second step, nicotinamide moves adjacent to C2 of E-XMP to allow hydride ion transfer, resulting in the production of inosine-5′-monophosphate (IMP) (Figure S4).
- MECR (Enoyl-[acyl-carrier-protein] reductase, mitochondrial) up-regulates the quantity of [this small molecule] by chemical modification.
  Evidence (PMID 18479707; Homo sapiens): The mitochondrial FAS II pathway includes a 2-enoyl thioester reductase (ETR1), also known as MECR. This enzyme (MECR/ETR1, EC 1.3.1.38) catalyzes in the fatty acid elongation cycle in the last step, which is the NADPH-dependent reduction of the Cα–Cβ double bond of the enoyl–ACP substrate molecule (Fig. 1).
- Mitochondrial 3-oxoacyl-[acyl-carrier-protein] reductase (complex: HSD17B8, CBR4) up-regulates the quantity of [this small molecule] by chemical modification.
  Evidence (PMID 25203508; Homo sapiens): 3-Ketoacyl-acyl carrier protein (ACP) reductase (KAR) catalyses the second step of the mtFAS pathway (Fig. 1). Although all the other mtFAS enzymes identified thus far are encoded by single genes, human KAR (HsKAR) is a heterotetrametric α2β2 enzyme formed by two subunits, 17β-hydroxysteroid dehydrogenase type 8 (HSD17B8 or KE6, α-subunit) and carbonyl reductase type 4 (CBR4 or SDR45C1, β-subunit)
- NADPH(4-) (small molecule) up-regulates the quantity of [this small molecule] as its precursor.
  Evidence (PMID 15507492; Homo sapiens): Human fatty acid synthase (FAS) is a complex homodimeric (552-kDa) enzyme that regulates the de novo biosynthesis of long-chain fatty acids. This cytosolic enzyme catalyzes the formation of 16 carbon (C16) palmitate, from acetyl-coenzyme A (acetyl-CoA) and malonyl-coenzyme A (malonyl-CoA) in the presence of NADPH.
- G6PD (Glucose-6-phosphate 1-dehydrogenase) down-regulates the quantity of [this small molecule] by chemical modification.
  Evidence (PMID 24769394; Homo sapiens): G6PD catalyzes the oxidation of glucose-6-phosphate to 6-phosphogluconate and concomitantly reduces NADP+ to NADPH, which is the rate-limiting and primary control step of the NADPH-generating portion in the PPP. Thus, G6PD acts as a guardian of cellular redox potential during oxidative stress
- ME1 (NADP-dependent malic enzyme) down-regulates the quantity of [this small molecule] by chemical modification.
  Evidence (PMID 33064660; Homo sapiens): Malic enzyme 1 (ME1) is a cytosolic protein that catalyzes the conversion of malate to pyruvate while concomitantly generating NADPH from NADP.
- PGD (6-phosphogluconate dehydrogenase, decarboxylating) down-regulates the quantity of [this small molecule] by chemical modification.
  Evidence (PMID 34775382; Homo sapiens): 6 PG undergoes oxidative decarboxylation by 6-phosphogluconate dehydrogenase (6PGD) producing Ru5P and the second NADPH molecule.

Regulated entity: NADP(3-)
Identifier: CHEBI:58349